Pathway: tetrahydrofolate biosynthesis
Organism: Salmonella typhimurium

Class: Cofactor biosynthesis

Sub-pathway: 5,6,7,8-tetrahydrofolate from 7,8-dihydrofolate
Step 1 of 1: Dihydrofolate reductase type 3, gene dhfrIII, UniProt P12833, EC 1.5.1.3
  (6S)-5,6,7,8-tetrahydrofolate + NADP(+) = 7,8-dihydrofolate + NADPH + H(+) [RHEA:15009]
  Function: Key enzyme in folate metabolism. Catalyzes an essential reaction for de novo glycine and purine synthesis, and for DNA precursor synthesis (By similarity).
